Biosynthesis of exopolysaccharides in Burkholderia cenocepacia J2315

Organism: Burkholderia cenocepacia J2315 (NCBI taxon 216591)
Biosynthetic class: saccharide
Locus: NC_011001.1, positions 1469947-1501228
Annotation: completeness unknown, quality questionable.

Compounds
exopolysaccharides

Genes, in cluster order
QU43_RS61010 (WP_012493286.1; 393 aa, - strand): polysaccharide biosynthesis/export family protein. predicted role: transport; domains Poly_export
QU43_RS61015 (WP_012493287.1; 771 aa, + strand): GNVR domain-containing protein. predicted role: biosynthetic, additional
QU43_RS61020 (WP_012493288.1; 474 aa, + strand): DUF6418 domain-containing protein
QU43_RS61025 (WP_006490766.1; 381 aa, + strand): acyltransferase. predicted role: biosynthetic, additional; EC 2.3.-.-
QU43_RS61030 (WP_006490739.1; 603 aa, + strand): alpha/beta hydrolase
QU43_RS61035 (WP_012493289.1; 396 aa, + strand): glycosyltransferase. predicted role: biosynthetic, additional; domains Glycos_transf_1; EC 2.4.-.-
QU43_RS61040 (WP_006490760.1; 417 aa, + strand): oligosaccharide flippase family protein. predicted role: biosynthetic, additional; domains Polysacc_synt
QU43_RS61045 (WP_006490756.1; 359 aa, - strand): glycosyltransferase family 1 protein. predicted role: biosynthetic, additional; domains Glycos_transf_1
QU43_RS61050 (WP_012493290.1; 384 aa, - strand): glycosyltransferase. predicted role: biosynthetic, additional; domains Glycos_transf_1; EC 2.4.-.-
QU43_RS76955 (WP_143274668.1; 82 aa, - strand): hypothetical protein
QU43_RS61055 (WP_012493291.1; 414 aa, + strand): right-handed parallel beta-helix repeat-containing protein
QU43_RS61060 (WP_006490764.1; 506 aa, - strand): mannose-1-phosphate guanylyltransferase/mannose-6-phosphate isomerase. predicted role: biosynthetic, additional; domains NTP_transf_3, MannoseP_isomer; EC 2.7.7.13, 5.3.1.8
QU43_RS61065 (WP_012493292.1; 192 aa, - strand): drug:proton antiporter
QU43_RS61070 (WP_012493293.1; 463 aa, + strand): sigma-54 dependent transcriptional regulator. predicted role: regulatory
QU43_RS61075 (WP_012493294.1; 828 aa, - strand): glycoside hydrolase family 2 protein
QU43_RS61080 (WP_012493295.1; 351 aa, - strand): DUF1839 family protein
QU43_RS61085 (WP_006490442.1; 324 aa, - strand): amino acid--[acyl-carrier-protein] ligase. EC 6.2.1.n2
QU43_RS61090 (WP_006490448.1; 398 aa, - strand): acyl-CoA dehydrogenase family protein. predicted role: biosynthetic, additional; domains Acyl-CoA_dh_N, Acyl-CoA_dh_1; EC 1.-.-.-
QU43_RS61095 (WP_006490451.1; 83 aa, - strand): acyl carrier protein. predicted role: biosynthetic, additional; domain order PP-binding
QU43_RS61100 (WP_006494986.1; 260 aa, - strand): Crp/Fnr family transcriptional regulator. predicted role: regulatory
QU43_RS61105 (WP_006494985.1; 260 aa, + strand): Crp/Fnr family transcriptional regulator
QU43_RS61110 (WP_034178582.1; 468 aa, + strand): undecaprenyl-phosphate glucose phosphotransferase. predicted role: biosynthetic, additional; domains Bac_transf; EC 2.7.8.31

References: PMID 28658258